Organism: Homo sapiens
Source: HGNC, mainclass

Members (11):
- IFT22, IFT25, IFT27, IFT46, IFT52, IFT56, IFT70A, IFT70B, IFT74, IFT81, IFT88

Category: IFT-B1 complex